EC 4.3.1.28: L-lysine cyclodeaminase (BRENDA)
Synonyms: fkbL, LCD, lysine cyclodeaminase, rapL, tubZ, visC

Tsotsou, G.E.; Barbirato, F. Biochemical characterisation of recombinant Streptomyces pristinaespiralis L-lysine cyclodeaminase (2007), Biochimie, 89, 591-604.
Organisms: Streptomyces pristinaespiralis
Substrates and products: 5-hydroxylysine -> ?; L-4-thialysine -> ?; L-lysine -> L-pipecolate + NH3; L-ornithine -> ?; 4-azalysine, L-2,4-diaminobutyric acid, 1,5-diaminopentane, N3-trifluoroacetyl-L-lysine, N3-Boc-L-lysine and N3-methyl-L-lysine compete against L-lysine turnover without being converted by the enzyme
Cofactors: NAD+ (there is no requirement for an external cofactor for full activity, although sequence data indicate NAD+ as cofactor. NAD+ binds very tightly to the enzyme)
Metals and ions: Al3+ (151% relative activity at 3 mM); Fe2+ (1308% relative activity at 3 mM); Mg2+ (227% relative activity at 3 mM); activity is not enhanced in the presence of Na+, Ca2+, Mn2+, and Zn2+
Activators (+): dithiothreitol (increase in enzyme activity between 2.1 and 2.5fold in the presence of dithiothreitol at 1-3 mM); glycerol (enzyme activity increases progressively up to at least 30% (v/v) glycerol. Activity is enhanced 4.6fold at 30% (v/v) glyerol); activity is not enhanced in the presence of ammonium sulfate
Inhibitors (-): no inhibition by the substrate L-lysine up to 2.0 M, by the product L-pipecolate at concentrations up to 1.0 M or by NADH up to 1.1 mM
KM: 1.39 mM for L-lysine (in 100 mM potassium phosphate buffer, pH 8.0 containing 10% (v/v) glycerol, at 37°C)
Subunits: x * 37100, SDS-PAGE
Molecular weight: 37100 Da (x * 37100, SDS-PAGE)
pH optimum: 6.7
pH range: 5.4-9 (about 50% activity at pH 6.0 and 7.5. The enzyme activity is minimal at pH values below 5.4 and above 9.0)
Temperature optimum: 61 °C
Temperature range: 40-70 °C (the initial rate of L-lysine cyclodeamination is very low at or below room temperature, but it increases significantly from 23°C to 61°C and drops again suddenly at 66°C, about 50% activity at 50°C)
Thermal stability: 4-37 °C (enzyme stability does not change significantly between 4°C and 37°C, while there is clear loss of enzyme stability at temperatures greater than 37°C)
Cloning: expressed in Escherichia coli M15[pREP4] cells
Purification: Q-Sepharose column chromatography and ammonium sulfate precipitation
Names used: LCD

Namwat, W.; Kamioka, Y.; Kinoshita, H.; Yamada, Y.; Nihira, T. Characterization of virginiamycin S biosynthetic genes from Streptomyces virginiae (2002), Gene, 286, 283-290.
Organisms: Streptomyces hygroscopicus, Streptomyces virginiae
Protein: variant Streptomyces hygroscopicus ascomyceticus [Streptomyces hygroscopicus]
Substrates and products: L-lysine -> L-pipecolate + NH3 [Streptomyces virginiae, Streptomyces hygroscopicus]
Names used: fkbL [Streptomyces hygroscopicus]; lysine cyclodeaminase [Streptomyces virginiae, Streptomyces hygroscopicus]; rapL [Streptomyces hygroscopicus]; visC [Streptomyces virginiae]

Gatto Jr., G.; Boyne II, M.; Kelleher, N.; Walsh, C. Biosynthesis of pipecolic acid by RapL, a lysine cyclodeaminase encoded in the rapamycin gene cluster (2006), J. Am. Chem. Soc., 128, 3838-3847.
Organisms: Streptomyces hygroscopicus
Substrates and products: L-lysine -> L-pipecolate + NH3; L-ornithine -> ? (the enzyme also accepts L-ornithine as a substrate, albeit with a significantly reduced catalytic efficiency)
Cofactors: NAD+ (the enzyme has about 0.17 equivalents of tightly bound NAD+. In the presence of exogenous NAD+, the initial rate is elevated 8fold with a Km of 0.0023 mM for the cofactor)
Inhibitors (-): (R)-(-)-nipecotic acid; (S)-(+)-nipecotic acid; thiazolidine-2-carboxylic acid
IC50: 0.096 mM for thiazolidine-2-carboxylic acid (in 100 mM HEPES (pH 8.0), at 30°C); 0.68 mM for (S)-(+)-nipecotic acid (in 100 mM HEPES (pH 8.0), at 30°C); 4.8 mM for (R)-(-)-nipecotic acid (in 100 mM HEPES (pH 8.0), at 30°C)
KM: 0.046 mM for L-lysine (0.1 mM NAD+, in 100 mM HEPES (pH 8.0), at 30°C)
kcat: 0.61 s-1 for L-lysine (0.1 mM NAD+, in 100 mM HEPES (pH 8.0), at 30°C)
kcat/KM: 0.14 mM-1 s-1 for L-ornithine (0.1 mM NAD+, in 100 mM HEPES (pH 8.0), at 30°C); 13 mM-1 s-1 for L-lysine (0.1 mM NAD+, in 100 mM HEPES (pH 8.0), at 30°C)
Subunits: x * about 40000, SDS-PAGE
Cloning: expressed in Escherichia coli BL21(DE3) cells
Purification: Ni-NTA column chromatography
Names used: lysine cyclodeaminase; rapL

Khaw, L.; Boehm, G.; Metcalfe, S.; Staunton, J.; Leadlay, P. Mutational biosynthesis of novel rapamycins by a strain of Streptomyces hygroscopicus NRRL 5491 disrupted in rapL, encoding a putative lysine cyclodeaminase (1998), J. Bacteriol., 180, 809-814.
Organisms: Streptomyces hygroscopicus, Streptomyces hygroscopicus NRRL 5491
Substrates and products: L-lysine -> L-pipecolate + NH3 [Streptomyces hygroscopicus, Streptomyces hygroscopicus NRRL 5491]
Cofactors: NAD(P)+ [Streptomyces hygroscopicus]
Function: malfunction (introduction of a frameshift mutation into rapL gene gives rise to a mutant which does not produce significant amounts of rapamycin. Growth of this rapL mutant on media containing added L-pipecolate restores wild-type levels of rapamycin production) [Streptomyces hygroscopicus]
Cloning: expressed in Escherichia coli DH10B cells [Streptomyces hygroscopicus]
Names used: lysine cyclodeaminase [Streptomyces hygroscopicus]; rapL [Streptomyces hygroscopicus]